Reaction: trans,trans-Farnesyl diphosphate <-> Diphosphate + beta-Cubebene (SABIO-RK)
MetaNetX Reaction: MNXR172106

Magnolia grandiflora: ?-cubebene synthase (EC 4.2.3.128), B3TPQ6. Source: Biochemical and genomic characterization of terpene synthases in Magnolia grandiflora (PMID 18467455).
  trans,trans-Farnesyl diphosphate => Diphosphate + beta-Cubebene; tissue leaf; rate law Michaelis-Menten; recombinant; pH 7.5, 25 °C; Km(trans,trans-Farnesyl diphosphate) 1.07e-06 ± 2.2e-07 M, concentration(trans,trans-Farnesyl diphosphate) 1.15e-07 to 2.3e-05 M, kcat 0.00035 ± 0.02 s^-1, kcat/Km(trans,trans-Farnesyl diphosphate) 0.000327 s^-1